# C1z-C2y:O1a-*:C1a+C1z+C8y-C1a+C2y+C8y; C1z-C2y:O7x-*:C1z+C1z+N1x-C1z+C2y+N1x; O7x-O6a:C1z-*:C7x-C6a
KEGG reaction class RC01979 (atom-type changes at the reaction centre, the different atoms and the matched atoms)

[Substrate-product pairs]
* Precorrin 3A / Precorrin 3B

[Reactions]
* Precorrin 3A + Oxygen + NADH + H+ <=> Precorrin 3B + NAD+ + H2O (R05217)

[Pathways]
* Porphyrin metabolism (rn00860)
* Metabolic pathways (rn01100)
* Biosynthesis of cofactors (rn01240)

[Orthologs]
* precorrin-3B synthase [EC:1.14.13.83] (K02229)
